Organism: Marinobacter nauticus (strain ATCC 700491 / DSM 11845 / VT8) (Marinobacter aquaeolei)

Sub-pathway: 5-amino-1-(5-phospho-D-ribosyl)imidazole-4-carboxamide from 5-amino-1-(5-phospho-D-ribosyl)imidazole-4-carboxylate
Step 1 of 2: Phosphoribosylaminoimidazole-succinocarboxamide synthase, gene purC (Maqu_1689), UniProt A1U1A4, EC 6.3.2.6
  5-amino-1-(5-phospho-D-ribosyl)imidazole-4-carboxylate + L-aspartate + ATP = (2S)-2-[5-amino-1-(5-phospho-beta-D-ribosyl)imidazole-4-carboxamido]succinate + ADP + phosphate + 2 H(+) [RHEA:22628]
  Evidence for the pathway: by sequence model

Sub-pathway: N(2)-formyl-N(1)-(5-phospho-D-ribosyl)glycinamide from N(1)-(5-phospho-D-ribosyl)glycinamide (formate route)
Step 1 of 1: Formate-dependent phosphoribosylglycinamide formyltransferase, gene purT (Maqu_2478), UniProt A1U3I4, EC 6.3.1.21
  N(1)-(5-phospho-beta-D-ribosyl)glycinamide + formate + ATP => N(2)-formyl-N(1)-(5-phospho-beta-D-ribosyl)glycinamide + ADP + phosphate + H(+) [RHEA:24829]
  Evidence for the pathway: by sequence model

Sub-pathway: 5-amino-1-(5-phospho-D-ribosyl)imidazole from N(2)-formyl-N(1)-(5-phospho-D-ribosyl)glycinamide
Step 2 of 2: Phosphoribosylformylglycinamidine cyclo-ligase, gene purM (Maqu_0946), UniProt A1TZ73, EC 6.3.3.1
  2-formamido-N(1)-(5-O-phospho-beta-D-ribosyl)acetamidine + ATP = 5-amino-1-(5-phospho-beta-D-ribosyl)imidazole + ADP + phosphate + H(+) [RHEA:23032]
  Location: Cytoplasm
  Evidence for the pathway: by sequence model

Pathway: IMP biosynthesis via de novo pathway (purine metabolism) in Marinobacter nauticus (strain ATCC 700491 / DSM 11845 / VT8) (Marinobacter aquaeolei).
